Organism: Symbiobacterium thermophilum (strain DSM 24528 / JCM 14929 / IAM 14863 / T)

Sub-pathway: L-threonine from L-aspartate
Step 4 of 5: Homoserine kinase, gene thrB (STH2556), UniProt Q67LA5, EC 2.7.1.39
  L-homoserine + ATP = O-phospho-L-homoserine + ADP + H(+) [RHEA:13985]
  Location: Cytoplasm
  Function: Catalyzes the ATP-dependent phosphorylation of L-homoserine to L-homoserine phosphate.
  Evidence for the pathway: by sequence model

Pathway: L-threonine biosynthesis (amino-acid biosynthesis) in Symbiobacterium thermophilum (strain DSM 24528 / JCM 14929 / IAM 14863 / T).
